Ortholog: protein MPAN
KEGG ortholog K23168
Symbol: MPAN

Diseases
- Hereditary spastic paraplegia (H00266)
- Neurodegeneration with brain iron accumulation (H00833)

Functional classification
- KEGG Orthology (KO) > Brite Hierarchies > Protein families: genetic information processing > Mitochondrial biogenesis
- Mitochondrial biogenesis > Mitochondrial quality control factors > Mitophagy factors > Other mitophagy factors

Genes in model organisms
- Homo sapiens (human): C19orf12
- Mus musculus (house mouse): 1600014C10Rik
- Drosophila melanogaster (fruit fly): Nazo, CG3740
- Rattus norvegicus (rat): C1h19orf12
- Danio rerio (zebrafish): si:ch211-260e23.7, si:ch211-260e23.8, zgc:101715, zgc:112052

References
- Hartig M et al. Mitochondrial membrane protein-associated neurodegeneration (MPAN). Int Rev Neurobiol 110:73-84 (2013) doi:10.1016/B978-0-12-410502-7.00004-1
